5,6-dichloro-1-beta-D-ribofuranosylbenzimidazole-3',5'-monophosphorothioate
Homo sapiens, Comparative Toxicogenomics Database, MeSH C071644

5,6-dichloro-1-beta-D-ribofuranosylbenzimidazole-3',5'-monophosphorothioate results in increased expression of mRNA:
- ABCA1 (PMID 15037193)

Interactions in context:
- Ro 31-8220 inhibits the reaction [5,6-dichloro-1-beta-D-ribofuranosylbenzimidazole-3',5'-monophosphorothioate results in increased expression of ABCA1 mRNA] (PMID 15037193)
- 5,6-dichloro-1-beta-D-ribofuranosylbenzimidazole-3',5'-monophosphorothioate inhibits the reaction [Ascorbic Acid results in decreased activity of IKZF1 protein] (PMID 17664058)
